angptl1a (ZFIN:ZDB-GENE-040724-269)
GO-CAM causal activity model. Organism: Danio rerio.

Annotated activities:
- angptl1a acts causally upstream of or within definitive hemopoiesis [genetic interaction: PMID 25714926]
- angptl1a acts causally upstream of or within angiogenesis [genetic interaction: PMID 16174743]
- angptl1a acts causally upstream of or within positive regulation of Notch signaling pathway [genetic interaction: PMID 25714926]
- angptl1a acts causally upstream of or within hematopoietic progenitor cell differentiation [genetic interaction: PMID 25714926]